UTP + H2O = UDP + phosphate + H(+)
Rhea reaction RHEA:64900

Left side:
- UTP [UTP(4−)]: CHEBI:46398; formula C9H11N2O15P3, charge -4; SMILES O=c1ccn([C@@H]2O[C@H](COP(=O)([O-])OP(=O)([O-])OP(=O)([O-])[O-])[C@@H](O)[C@H]2O)c(=O)[nH]1
- H2O [water]: CHEBI:15377; formula H2O, charge 0; SMILES O
Right side:
- UDP [UDP(3−)]: CHEBI:58223; formula C9H11N2O12P2, charge -3; SMILES O=c1ccn([C@@H]2O[C@H](COP(=O)([O-])OP(=O)([O-])[O-])[C@@H](O)[C@H]2O)c(=O)[nH]1
- phosphate [hydrogenphosphate]: CHEBI:43474; formula HO4P, charge -2; SMILES O=P([O-])([O-])O
- H(+) [hydron]: CHEBI:15378; formula H, charge 1; SMILES [H+]
Reaction SMILES (left to right): O=C1C=CN([C@@H]2O[C@H](COP(=O)([O-])OP(=O)([O-])OP(=O)([O-])[O-])[C@@H](O)[C@H]2O)C(=O)N1.[H]O[H]>>O=C1C=CN([C@@H]2O[C@H](COP(=O)([O-])OP(=O)([O-])[O-])[C@@H](O)[C@H]2O)C(=O)N1.O=P([O-])([O-])O.[H+]
Status: approved, chemically balanced.
Gene Ontology function: GO:0017111 ribonucleoside triphosphate phosphatase activity
Cross-references: Reactome R-HSA-8851234.6; Reactome R-HSA-8851494.6; MetaCyc RXN-12196; KEGG R00159
Comment: Possibly: RHEA:64900 part of RHEA:64896 (PMID:15576788)
Specific form of: a ribonucleoside 5'-triphosphate + H2O = a ribonucleoside 5'-diphosphate + phosphate + H(+) (RHEA:23680)

Enzymes curated in Swiss-Prot (38 proteins, 9 organisms):
- Homo sapiens (Human): ENTPD3, Ectonucleoside triphosphate diphosphohydrolase 3 (O75355; physiological direction left-to-right; experimental; PMID:10231536, PMID:11300774); ENTPD1, Ectonucleoside triphosphate diphosphohydrolase 1 (P49961; physiological direction left-to-right; by similarity); ABCE1, ATP-binding cassette sub-family E member 1 (P61221; experimental; PMID:20122402); ENTPD8, Ectonucleoside triphosphate diphosphohydrolase 8 (Q5MY95; physiological direction left-to-right; experimental; PMID:17095758); RHOT2, Mitochondrial Rho GTPase 2 (Q8IXI1; physiological direction left-to-right; experimental; PMID:30513825); RHOT1, Mitochondrial Rho GTPase 1 (Q8IXI2; physiological direction left-to-right; experimental; PMID:30513825); ENTPD7, Ectonucleoside triphosphate diphosphohydrolase 7 (Q9NQZ7; experimental; PMID:11278936); ENTPD4, Ectonucleoside triphosphate diphosphohydrolase 4 (Q9Y227; experimental; PMID:10858452); ENTPD2, Ectonucleoside triphosphate diphosphohydrolase 2 (Q9Y5L3; physiological direction left-to-right; experimental; PMID:10510450)
- Mus musculus (Mouse): Entpd2, Ectonucleoside triphosphate diphosphohydrolase 2 (O55026; physiological direction left-to-right; experimental; PMID:18404504); Entpd1, Ectonucleoside triphosphate diphosphohydrolase 1 (P55772; physiological direction left-to-right; by similarity); Abce1, ATP-binding cassette sub-family E member 1 (P61222; by similarity); Entpd7, Ectonucleoside triphosphate diphosphohydrolase 7 (Q3TCT4; by similarity); Entpd3, Ectonucleoside triphosphate diphosphohydrolase 3 (Q8BFW6; physiological direction left-to-right; experimental; PMID:15130768); Rhot1, Mitochondrial Rho GTPase 1 (Q8BG51; physiological direction left-to-right; by similarity); Rhot2, Mitochondrial Rho GTPase 2 (Q8JZN7; physiological direction left-to-right; by similarity); Entpd8, Ectonucleoside triphosphate diphosphohydrolase 8 (Q8K0L2; physiological direction left-to-right; experimental; PMID:15122917); Entpd4, Ectonucleoside triphosphate diphosphohydrolase 4 (Q9DBT4; physiological direction left-to-right; by similarity)
- Rattus norvegicus (Rat): Rhot1, Mitochondrial Rho GTPase (A1L1L6; physiological direction left-to-right; by similarity); Entpd2, Ectonucleoside triphosphate diphosphohydrolase 2 (O35795; physiological direction left-to-right; experimental; PMID:10231370, PMID:15362980, PMID:23830739); Entpd1, Ectonucleoside triphosphate diphosphohydrolase 1 (P97687; physiological direction left-to-right; experimental; PMID:22100451); Entpd8, Ectonucleoside triphosphate diphosphohydrolase 8 (Q5DRK1; physiological direction left-to-right; by similarity); Rhot2, Mitochondrial Rho GTPase 2 (Q7TSA0; physiological direction left-to-right; by similarity)
- Bos taurus (Bovine): ENTPD8, Ectonucleoside triphosphate diphosphohydrolase 8 (A0JND9; physiological direction left-to-right; by similarity); ENTPD1, Ectonucleoside triphosphate diphosphohydrolase 1 (O18956; physiological direction left-to-right; by similarity); RHOT1, Mitochondrial Rho GTPase 1 (Q2HJF8; physiological direction left-to-right; by similarity); RHOT2, Mitochondrial Rho GTPase 2 (Q5E9M9; physiological direction left-to-right; by similarity)
- Danio rerio (Zebrafish) (Brachydanio rerio): rhot2, Mitochondrial Rho GTPase 2 (Q32LU1; physiological direction left-to-right; by similarity); rhot1a, Mitochondrial Rho GTPase 1-A (Q6NVC5; physiological direction left-to-right; by similarity)
- Gallus gallus (Chicken): ENTPD8, Ectonucleoside triphosphate diphosphohydrolase 8 (O93295; physiological direction left-to-right; by similarity); ENTPD2, Ectonucleoside triphosphate diphosphohydrolase 2 (P79784; physiological direction left-to-right; by similarity); RHOT1, Mitochondrial Rho GTPase 1 (Q5ZM73; physiological direction left-to-right; by similarity); RHOT2, Mitochondrial Rho GTPase 2 (Q5ZM83; physiological direction left-to-right; by similarity)
- Pongo abelii (Sumatran orangutan) (Pongo pygmaeus abelii): ENTPD7, Ectonucleoside triphosphate diphosphohydrolase 7 (Q5REF6; by similarity)
- Sus scrofa (Pig): RHOT2, Mitochondrial Rho GTPase 2 (Q864R5; physiological direction left-to-right; by similarity); ENTPD1, Ectonucleoside triphosphate diphosphohydrolase 1 (Q9MYU4; physiological direction left-to-right; by similarity)
- Xenopus tropicalis (Western clawed frog) (Silurana tropicalis): entpd7, Ectonucleoside triphosphate diphosphohydrolase 7 (Q28CF8; by similarity); rhot2, Mitochondrial Rho GTPase 2 (Q6DIS1; physiological direction left-to-right; by similarity)

Literature: PMID:15576788
